LOC1 (SGD:S000001897)
GO-CAM causal activity model. Organism: Saccharomyces cerevisiae S288C.

Annotated activities:
- LOC1 has RNA folding chaperone [PMID 39558160]
- LOC1 has RNA strand annealing activity [PMID 39558160]
- LOC1 has mRNA binding [PMID 11309412]
- LOC1 acts in endonucleolytic cleavage in 5'-ETS of tricistronic rRNA transcript (SSU-rRNA, 5.8S rRNA, LSU-rRNA) [PMID 16871394]
- LOC1 acts in negative regulation of translation [PMID 31323064]
- LOC1 acts in endonucleolytic cleavage in ITS1 to separate SSU-rRNA from 5.8S rRNA and LSU-rRNA from tricistronic rRNA transcript (SSU-rRNA, 5.8S rRNA, LSU-rRNA) [PMID 16871394]
- LOC1 acts in ribosomal large subunit export from nucleus [PMID 16871394]
- LOC1 acts in endonucleolytic cleavage to generate mature 5'-end of SSU-rRNA from (SSU-rRNA, 5.8S rRNA, LSU-rRNA) [PMID 16871394]
- LOC1 acts in ribosomal large subunit biogenesis [PMID 27458021]
- LOC1 acts in intracellular mRNA localization [PMID 11309412]
- LOC1 has ribosome binding [PMID 39558160]
Other statements:
- LOC1 (located in cytoplasm) [PMID 22842922]
- LOC1 (located in nucleolus) [PMID 16871394]
- LOC1 (located in nucleus) [PMID 22842922]
- LOC1 (part of preribosome, large subunit precursor) [PMID 11583614]
- LOC1 (part of protein folding chaperone complex) [PMID 31779129]